msh6 (ZFIN:ZDB-GENE-020905-3)
GO-CAM causal activity model. Organism: Danio rerio.

Annotated activities:
- msh6 has double-stranded DNA binding [PMID 12945748]
- msh6 has guanine/thymine mispair binding [PMID 15488992]
- msh6 has mismatched DNA binding [PMID 12945748]
- msh6 acts causally upstream of or within maintenance of DNA repeat elements [PMID 18593904]